Organism: Mus musculus
Source: miRTarBase
Content: experimentally tested microRNA to target interactions; genes are those of the organism named

Weak evidence from HITS-CLIP聽, PMID 24038734 (1):
- Map1b (microtubule-associated protein 1B)

microRNA: hsa-miR-372-3p
